A lipid-related gene of Homo sapiens (LIPID MAPS Proteome Database).

EC Number: 1.14.13.13
Summary: This gene encodes a member of the cytochrome P450 superfamily of enzymes. The cytochrome P450 proteins are monooxygenases which catalyze many reactions involved in drug metabolism and synthesis of cholesterol, steroids and other lipids. The protein encoded by this gene localizes to the inner mitochondrial membrane where it hydroxylates 25-hydroxyvitamin D3 at the 1alpha position. This reaction synthesizes 1alpha,25-dihydroxyvitamin D3, the active form of vitamin D3, which binds to the vitamin D receptor and regulates calcium metabolism. Thus this enzyme regulates the level of biologically active vitamin D and plays an important role in calcium homeostasis. Mutations in this gene can result in vitamin D-dependent rickets type I. [provided by RefSeq, Jul 2008]
Catalytic Activity: Calcidiol + NADPH + O(2) = calcitriol + NADP(+) + H(2)O.
Cofactor: Name=heme; Xref=ChEBI
Disease: Rickets vitamin D-dependent 1A (VDDR1A) [MIM
Function: Catalyzes the conversion of 25-hydroxyvitamin D3 (25(OH)D) to 1-alpha,25-dihydroxyvitamin D3 (1,25(OH)2D) plays an important role in normal bone growth, calcium metabolism, and tissue differentiation.
Pathway: Hormone biosynthesis; cholecalciferol biosynthesis.
Similarity: Belongs to the cytochrome P450 family.
Subcellular Location: Mitochondrion membrane.
Tissue Specificity: Kidney.
KEGG pathways: Tuberculosis
BioCyc pathways: 1,25-dihydroxyvitamin D3 biosynthesis
GO function: calcidiol 1-monooxygenase activity (IDA); heme binding (IEA); iron ion binding (IEA)
GO process: bone mineralization (IEP); calcitriol biosynthetic process from calciol (IDA); calcium ion homeostasis (IMP); calcium ion transport (ISS); decidualization (IEP); G1 to G0 transition (IMP); negative regulation of calcidiol 1-monooxygenase activity (IDA); negative regulation of cell growth (IMP); negative regulation of cell proliferation (IDA); positive regulation of keratinocyte differentiation (IMP); positive regulation of vitamin D 24-hydroxylase activity (IDA); positive regulation of vitamin D receptor signaling pathway (IDA); regulation of bone mineralization (IMP); response to estrogen (IEP); response to interferon-gamma (IDA); response to lipopolysaccharide (IDA); response to vitamin D (IDA); small molecule metabolic process (TAS); steroid metabolic process (TAS); vitamin D catabolic process (IEA); vitamin D metabolic process (IDA); vitamin metabolic process (TAS); xenobiotic metabolic process (TAS)
GO component: cytoplasm (IDA); mitochondrial outer membrane (TAS); mitochondrion (ISS)
Domains: Cytochrome P450; Cytochrome P450, E-class, group I; Cytochrome P450, conserved site

Together, these records describe CYP27B1, cytochrome P450, family 27, subfamily B, polypeptide 1 (Homo sapiens).